Text mining of the figure suggests these Homo sapiens genes: CD27, TIGIT, MICA, MICB, ULBP1, ICAM1

Caption: Main activating and inhibiting receptors of NK cells with their ligands. In the KT setting, NK cells can be activated by the ligation of their FcγRIIIA (CD16a) receptor to the Fc region of an antibody bound to its target. Another activation pathway is withdrawal of the inhibitory signal induced by the MHC class I mismatch, responsible for the ‘missing self’ signal
Paper: One tool, multiple gains: anti-CD38 therapy in antibody-mediated rejection. Raphaël Etiève, et al. Clin Kidney J. 2025 Dec;18(Suppl 2). PMC12699776, F2
Pathway figure: Main activating and inhibiting receptors of NK cells with their ligands
